Kim2011 - the genome scale reconstruction of the Vibrio vulnificus metabolic network - VvuMBEL943 (BioModels BIOMD0000001064): genome-scale metabolic model of Vibrio vulnificus
Publication: PMID 21245845, PMID 21245845
This is a model of the genome scale reconstruction of the Vibrio vulnificus metabolic network, VvuMBEL943, described in the article:
Integrative genome-scale metabolic analysis of Vibrio vulnificus for drug targeting and discovery
Hyun Uk Kim, Soo Young Kim, Haeyoung Jeong, Tae Yong Kim, Jae Jong Kim, Hyon E Choy, Kyu Yang Yi, Joon Haeng Rhee, and Sang Yup Lee. Molecular Systems Biology 7:460 Jan 2011 doi: 10.1038/msb.2010.115
Although the genomes of many microbial pathogens have been studied to help identify effective drug targets and novel drugs, such efforts have not yet reached full fruition. In this study, we report a systems biological approach that efficiently utilizes genomic information for drug targeting and discovery, and apply this approach to the opportunistic pathogen Vibrio vulnificus CMCP6. First, we partially re-sequenced and fully re-annotated the V. vulnificus CMCP6 genome, and accordingly reconstructed its genome-scale metabolic network, VvuMBEL943. The validated network model was employed to systematically predict drug targets using the concept of metabolite essentiality, along with additional filtering criteria. Target genes encoding enzymes that interact with the five essential metabolites finally selected were experimentally validated. These five essential metabolites are critical to the survival of the cell, and hence were used to guide the cost-effective selection of chemical analogs, which were then screened for antimicrobial activity in a whole-cell assay. This approach is expected to help fill the existing gap between genomics and drug discovery.
This metabolic network model has been thoroughly validated by the authors. VvuMBEL943 is a stoichiometric model that contains the metabolic information of the microbial pathogen, Vibrio vulnificus CMCP6, at genome-scale. The SBML version was generated by Hyun Uk Kim using MetaFluxNet.

The model has 1018 reactions, 836 metabolites and 0 genes. Metabolites by compartment: cell 836.

Subsystems (reactions, genes):
- Reactions with no subsystem: 943, 0
- Exchange and demand reactions: 75, 0